Regulon: FdsR regulon
Organism: Ralstonia eutropha H16
Source: RegPrecise 3
Regulator type: Transcription factor
Regulation mode: repressor (activator)
Size: 6 genes in 2 operons
Method: comparative genomics reconstruction; positions are relative to the first gene's start codon
Biological process: Formate oxydation
Effector: Formate
Regulator family: ModE
Regulator locus tag: H16_A0639
Regulog: FdsR - Ralstonia

Regulated operons:
Operon fdsG-fdsB-fdsA-fdsC-fdsD
  Sites: ATATGTAGAAAATAGCTTAT at -152 (score 5.6); ATAGGAAAAAAATAGCATAT at -65 (score 5.7)
  fdsG (H16_A0640): NAD-dependent formate dehydrogenase (EC 1.2.1.2), gamma subunit
  fdsB (H16_A0641): NAD-dependent formate dehydrogenase (EC 1.2.1.2), beta subunit
  fdsA (H16_A0642): NAD-dependent formate dehydrogenase (EC 1.2.1.2), alpha subunit
  fdsC (H16_A0643): NAD-dependent formate dehydrogenase (EC 1.2.1.2), accessory protein
  fdsD (H16_A0644): NAD-dependent formate dehydrogenase (EC 1.2.1.2), delta subunit
Operon fdsR
  Sites: ATATGCTATTTTTTTCCTAT at -105 (score 5.7); ATAAGCTATTTTCTACATAT at -18 (score 5.6)
  fdsR (H16_A0639): Formate dehydrogenase transcriptional regulator FdsR, ModE family
